EC 3.5.1.2: glutaminase (BRENDA) (part 1 of 10)
Reaction: L-glutamine + H2O = L-glutamate + NH3
Class: Hydrolases > Acting on carbon-nitrogen bonds, other than peptide bonds > In linear amides
Synonyms: glutaminase I, L-glutaminase, glutamine aminohydrolase, PAG, phosphate activated glutaminase, GLS, K-glutaminase, L-glutamine amidohydrolase, GA, glutaminase A, kidney-type-glutaminase, KGA, glutaminase L, phosphate-activated glutaminase, YaaE, phosphate-activated L-glutamine amidohydrolase, GLA, glutaminase, glutaminase B, salt-tolerant glutaminase, AoGls, Micrococcus luteus K-3-type glutaminase, LAG, KAG, glutaminase K, GAC, kidney-type glutaminase, LGA, liver-type glutaminase, PDX2, GLNase, N-PAG, neuroblastoma PAG, neuroblastoma glutaminase, mitochondrial glutaminase, glutamine amidohydrolase, glutamine deamidating enzyme, Micrococcus glutaminase Mglu, Mglu, GLS2, glutaminase 2, glutaminase C, omega-amidase, GlsA, nitrilase 2, Nit 2, GLS1, glutaminase 1, liver-type glitaminase, glutaminase-2, GAB, glutaminase-B, glutaminase-1, GahB, AnsB
BRENDA pathways: aspartate and asparagine metabolism; glutamate and glutamine metabolism
KEGG pathways: Alanine, aspartate and glutamate metabolism; Biosynthesis of secondary metabolites; Cyanoamino acid metabolism
MetaCyc pathways: L-asparagine biosynthesis III (tRNA-dependent); L-asparagine degradation I; L-asparagine degradation III (mammalian); L-citrulline biosynthesis; L-glutamate biosynthesis I; L-glutamine degradation I; ammonia assimilation cycle III; glutaminyl-tRNAgln biosynthesis via transamidation; superpathway of L-aspartate and L-asparagine biosynthesis

Protein:
- Rattus norvegicus, Sus scrofa, Acinetobacter glutaminasificans, Homo sapiens, Pseudomonas aeruginosa, Escherichia coli, Canis lupus familiaris, Clostridium welchii, Mus musculus, Micrococcus luteus, Micrococcus luteus K-3, Triticale sp., Rhizobium etli, Lacticaseibacillus rhamnosus, Bacillus subtilis, Pseudomonas chlororaphis subsp. aurantiaca, Columba livia, Stenotrophomonas maltophilia, Stenotrophomonas maltophilia NYW-81, Felis catus, Zygosaccharomyces rouxii, Arabidopsis thaliana, Mus sp., Bacillus cereus, Bacillus cereus MTCC 1305, Aspergillus sojae, Trichoderma reesei, Alcaligenes faecalis, Alcaligenes faecalis KLU102, Bacillus amyloliquefaciens, Bacillus amyloliquefaciens Y-9, Aspergillus fumigatus, Aspergillus fumigatus WL002, Aspergillus oryzae, Aspergillus oryzae NRRL 32567, Streptomyces sp., Aspergillus flavus, Bacillus cereus LC13 [Heini 1987, Kvamme 1985, Holcenberg 1985, Haser 1985, Patel 1984, Snodgrass 1984, Ardawi 1984, Morehouse 1981, McGivan 1980, Kvamme 1979, Kovacevic 1979, Oshima 1976, Prusiner 1976, Roberts 1960, Campos 1998, Nelson 1992, Shapiro 1991, Newcomb 1998, Swierczynski 1993, Nandakumar 1999, Michalik 1992, Shenoy 1996, Maity 1999, Segura 1995, Chantawannakul 2003]
- further papers [Sidel'nikova 2001, Huerta-Saquero 2004, Weingand-Ziade 2003, Castell 2004, Bauer 2004, Kenny 2003, Lebedeva 1995, Yoshimune 2006, Watford 2005, Yoshimune 2004, Romero-Gomez 2004, Wakayama 2005, Masson 2006, Marquez 2006, Fisher 2007, Iyer 2008, Roy 2008, Campos-Sandoval 2007, Yano 2006, Erdmann 2007, Tian 2008, Bak 2008, Tambasco-Studart 2007, Erdmann 2009, Pais 2008]
- further papers [Gao 2009, Jaisson 2009, Roberg 2010, Hu 2010, Suzuki 2010, Kita 2009, Singh 2013, Ito 2013, Karahan 2014, Thomas 2013, Pandian 2015, Ye 2013, Katt 2012, Lee 2014, Ampuero 2012, Dutta 2015, Bazaraa 2016, Desai 2016, Abu-Tahon 2019, Xie 2016, More 2018, Qiao 2019]
- ATCC 11859; Sporosarcina pasteurii [Klein 2002]
- ATCC 21025; Pseudomonas sp. [Abe 1974, Katsumata 1972]
- KCTC3594; Limosilactobacillus reuteri [Jeon 2009, Jeon 2010]
- MSS2; Weissella cibaria [Thongsanit 2009]
- MTCC 10401, isolated from Gangotri region of Uttarakhand Himalaya; Bacillus sp. (in: Bacteria), Bacillus sp. (in: Bacteria) LKG-01 [Kumar 2012]
- NRC 510; Penicillium palitans [Ali 2009]
- Sprague-Dawley; Rattus norvegicus, Rattus norvegicus Sprague-Dawley [Robinson 2007]
- adult Wistar; Rattus norvegicus [Holten 2008]
- commercial preparation; Escherichia coli [Prokop 2009]
- gene CagahA; Naganishia albida, Naganishia albida ATCC 20293 [Ito 2011]
- gene CngahA; Papiliotrema flavescens, Papiliotrema flavescens NISL 3771 [Ito 2011]
- gene prgA; Chryseobacterium proteolyticum [Hashizume 2011]
- gene trpG; Thermotoga maritima [List 2012]
- glutaminase I and II; Micrococcus luteus, Micrococcus luteus K-3 [Moriguchi 1994]
- isolated from the estuarine fish Chanos chanos, from gills, skin, and gut contents; Streptomyces rimosus, Streptomyces rimosus LG-10 [Sivakumar 2006]
- kidney-type glutaminase isoform KGA; Homo sapiens [Thangavelu 2012]
- kidney-type glutaminase, KGA or GLS1, glutaminase C, GAC, a splice variant of the gene gls encoding GLS1, and liver-type glutaminase GLS2; Homo sapiens [Cassago 2012]
- lizard; Sceloporus undulatus [Watford 2005]
- male White Leghorn chicken; Gallus gallus [Watford 2005]
- male Wistar; Rattus norvegicus [Montero 2007, Romero-Gomez 2006]
- male sprague-dawley rats; Rattus norvegicus [Baglietto-Vargas 2004]
- no liver-type isozyme, LGA, activity in the brain; no activity in Gallus gallus [Marquez 2006]
- phosphate-activated isozyme, kidney type isozyme K-PAG and the hepatic type isozyme L-PAG; Homo sapiens [Romero-Gomez 2005]
- production of significant amounts of enzyme only after the stage of rapid exponential growth; Escherichia coli [Hartman 1971]
- strains RIB40 and MA-27-IM; Aspergillus oryzae [Masuo 2005]
- two isozymes, glutaminase K and L, i.e. LGA and KGA; Homo sapiens [Perez-Gomez 2005]
- two isozymes, glutaminase K and L, i.e. LGA and KGA, or liver-type isozyme and kidney-type isozyme; Homo sapiens [Marquez 2006]
- A0A2X5A091; Helicobacter pylori, Helicobacter pylori ATCC 43504 [Maggi 2015]
- GLS (O94925); Homo sapiens [Shukla 2012, Thangavelu 2014]
- GLS (O94925) (isozyme GLS2; GLS (O94925): GAC; GAC, a splice variant of isozyme GLS1; GLS (O94925): GLS1; isozyme GLS1); Homo sapiens [DeLaBarre 2011]
- GLS (O94925) (kidney-type glutaminase isozyme); Homo sapiens [Buschdorf 2006]
- Gls (P13264) (Sprague-Dawley rats, female); Rattus norvegicus [Kaufmann 2008]
- glsA (A4IPX2); Geobacillus thermodenitrificans, Geobacillus thermodenitrificans NG80-2 [Shah 2019]
- glsA (P73903) (gene slr2079); Synechocystis sp. PCC 6803 [Zhou 2008b]
- glsA (Q4U1A6) (K-3); Micrococcus luteus [Yoshimune 2010]
- glsA (Q65NY1) (ATCC 14580); Bacillus licheniformis, Bacillus licheniformis DSM 13 [Sinsuwan 2012]
- glsA (Q9I387) (IFO 3080; glsA (Q9I387): IFO 3080); Pseudomonas aeruginosa [Soda 1972]
- glsA2 (O07637), glsA1 (O31465) (glsA2 (O07637): ATCC 23857D-5; glsA1 (O31465): ATCC 23857D-5); Bacillus subtilis, Bacillus subtilis 168 [Brown 2008]
- glsA2 (P0A6W0), glsA1 (P77454); Escherichia coli, Escherichia coli W3110 / ATCC 27325 [Brown 2008]
- K7NB71; Pseudomonas nitroreducens, Pseudomonas nitroreducens DSM 14399 [Pu 2013]
- Q66V97; Aspergillus oryzae, Aspergillus oryzae RIB 40 [Masuo 2004]
- Q8YMZ9, glsA (Q8YSZ5) (Q8YMZ9: strain PCC 7120; glsA (Q8YSZ5): strain PCC 7120); Anabaena sp. [Zhou 2008a]
- TAX1BP3 (O14907); Homo sapiens [Olalla 2001]

References:
[Heini 1987] Heini, H.G.; Gebhardt, R.; Brecht, A.; Mecke, D. Purification and characterization of rat liver glutaminase (1987), Eur. J. Biochem., 162, 541-546.
[Kvamme 1985] Kvamme, E.; Torgner, I.A.A.; Svenneby, G. Glutaminase from mammalian tissues (1985), Methods Enzymol., 113, 241-256.
[Holcenberg 1985] Holcenberg, J.S. Glutaminase from Acinetobacter glutaminsificans (1985), Methods Enzymol., 113, 257-263.
[Haser 1985] Haser, W.G.; Shaphiro, R.A.; Curthoys, N.P. Comparison of the phosphate-dependent glutaminase obtained from rat brain and kidney (1985), Biochem. J., 229, 399-408.
[Patel 1984] Patel, M.; McGivan, J.D. Partial purification and properties of rat liver glutaminase (1984), Biochem. J., 220, 583-590.
[Snodgrass 1984] Snodgrass, P.J.; Lund, P. Allosteric properties of phosphate-activated glutaminase of human liver mitochondria (1984), Biochim. Biophys. Acta, 798, 21-27.
[Ardawi 1984] Ardawi, M.S.M.; Newsholme, E.A. Intracellular localization and properties of phosphate-dependent glutaminase in rat mesenteric lymph nodes (1984), Biochem. J., 217, 289-296.
[Morehouse 1981] Morehouse, R.F.; Curthoys, N.P. Properties of rat renal phosphate-dependent glutaminase coupled to Sepharose. Evidence that dimerization is essential for activation (1981), Biochem. J., 193, 709-716.
[McGivan 1980] McGivan, J.D.; Lacey, J.H.; Joseph, S.K. Localization and some properties of phosphate-dependent glutaminase in disrupted liver mitochondria (1980), Biochem. J., 192, 537-542.
[Kvamme 1979] Kvamme, E.; Olsen, B.E. Evidence for two species of mammalian phosphate-activated glutaminase having different regulatory properties (1979), FEBS Lett., 107, 33-36.
[Kovacevic 1979] Kovacevic, Z.; Breberina, M.; Pavlovic, M.; Bajin, K. Molecular form and kinetic properties of phosphate-dependent glutaminase in the mitochondria isolated from the kidneys of normal and acidotic rats (1979), Biochim. Biophys. Acta, 567, 216-224.
[Oshima 1976] Oshima, M.; Yamamoto, T.; Soda, K. Further characterization of glutaminase isoenzymes from Pseudomonas aeruginosa (1976), Agric. Biol. Chem., 40, 2251-2256.
[Prusiner 1976] Prusiner, S.; Davis, J.N.; Stadtman, E.R. Regulation of glutaminase B in Escherichia coli. I. Purification, properties, and cold lability (1976), J. Biol. Chem., 251, 3447-3456.
[Abe 1974] Abe, T.; Takenaka, O.; Inada, Y. Reinvestigation of the physicochemical and enzymic properties of L-glutaminase from Pseudomonas (1974), Biochim. Biophys. Acta, 358, 113-116.
[Katsumata 1972] Katsumata, H.; Katsumata, R.; Abe, T.; Takenaka, O.; Inada, Y. Purification and physicochemical properties of L-glutaminase from Pseudomonas (1972), Biochim. Biophys. Acta, 289, 405-409.
[Hartman 1971] Hartman, S.C. Glutaminases and gamma-glutamyltransferases (1971), The Enzymes, 3rd Ed. (Boyer, P. D. , ed. ), 4, 79-100.
[Roberts 1960] Roberts, E. Glutaminase (1960), The Enzymes, 2nd Ed (Boyer, P. D. , Lardy, H. , Myrbäck, K. , eds. ), 4, 285-300.
[Moriguchi 1994] Moriguchi, M.; Sakai, K.; Tateyama, R.; Furuta, Y.; Wakayama, M. Isolation and characterization of salt-tolerant glutaminases from marine Micrococcus luteus K-3 (1994), J. Ferment. Bioeng., 77, 621-625.
[Campos 1998] Campos, J.A.; Aledo, J.C.; del Castillo-Olivares, A.; del Valle, A.E.; de Castro, I.N.; Marquez, J. Involvement of essential cysteine and histidine residues in the activity of isolated glutaminase from tumour cells (1998), Biochim. Biophys. Acta, 1429, 275-283.
[Nelson 1992] Nelson, D.; Rumsey, W.L.; Erecinska, M. Glutamine catabolism by heart muscle. Properties of phosphate-activated glutaminase (1992), Biochem. J., 282, 559-564.
[Shapiro 1991] Shapiro, R.A.; Farrell, L.; Srinivasan, M.; Curthoys, N.P. Isolation, characterization, and in vitro expression of a cDNA that encodes the kidney isoenzyme of the mitochondrial glutaminase (1991), J. Biol. Chem., 266, 18792-18796.
[Newcomb 1998] Newcomb, R.; Pierce, A.R.; Kano, T.; Meng, W.; Bosque-Hamilton, P.; Taylor, L.; Curthoys, N.; Lo, E.H. Characterization of mitochondrial glutaminase and amino acids at prolonged times after experimental focal cerebral ischemia (1998), Brain Res., 813, 103-111.
[Swierczynski 1993] Swierczynski, J.; Bereznowski, Z.; Makarewicz, W. Phosphate-dependent glutaminase of rat skeletal muscle. Some properties and possible role in glutamine metabolism (1993), Biochim. Biophys. Acta, 1157, 55-62.
[Nandakumar 1999] Nandakumar, R.; Wakayama, M.; Nagano, Y.; Kawamura, T.; Sakai, K.; Moriguchi, M. Overexpression of salt-tolerant glutaminase from Micrococcus luteus K-3 in Escherichia coli and its purification (1999), Protein Expr. Purif., 15, 155-161.
[Michalik 1992] Michalik, M.; Nelson, J.; Erecinska, M. Glutamate production in islets of Langerhans: properties of phosphate-activated glutaminase (1992), Metabolism, 41, 1319-1326.
[Shenoy 1996] Shenoy, V.; Roig, J.C.; Kubilis, P.; Neu, J. Characterization of glutaminase in the developing rat small intestine (1996), J. Nutr., 126, 1121S-1130S.
[Maity 1999] Maity, P.; Chakraborty, S.; Bhattacharya, P.; Sarkar, R. Isolation and purification of phosphate dependent glutaminase from sarcoma-180 tumor and its antineoplastic effects on murine model system (1999), J. Exp. Clin. Cancer Res., 18, 475-480.
[Segura 1995] Segura, J.A.; Aledo, J.C.; Gomez-Biedma, S.; Nunez de Castro, I. Tumor glutaminase purification (1995), Protein Expr. Purif., 7, 343-351.
[Chantawannakul 2003] Chantawannakul, P.; Yoshimune, K.; Shirakihara, Y.; Shiratori, A.; Wakayama, M.; Moriguchi, M. Crystallization and preliminary X-ray crystallographic studies of salt-tolerant glutaminase from Micrococcus luteus K-3 (2003), Acta Crystallogr. Sect. D, 59, 566-568.
[Sidel'nikova 2001] Sidel'nikova, L.I.; Evstigneeva, Z.G.; Solov'eva, N.A.; Shatilov, V.R. Characterization of glutaminase from Triticale (2001), Appl. Biochem. Microbiol., 37, 569-573.
[Huerta-Saquero 2004] Huerta-Saquero, A.; Calderon-Flores, A.; Diaz-Villasenor, A.; Du Pont, G.; Duran, S. Regulation of transcription and activity of Rhizobium etli glutaminase A (2004), Biochim. Biophys. Acta, 1673, 201-207.
[Weingand-Ziade 2003] Weingand-Ziade, A.; Gerber-Decombaz, C.; Affolter, M. Functional characterization of a salt- and thermotolerant glutaminase from Lactobacillus rhamnosus (2003), Enzyme Microb. Technol., 32, 862-867.
[Olalla 2001] Olalla, L.; Aledo, J.C.; Bannenberg, G.; Marquez, J. The C-terminus of human glutaminase L mediates association with PDZ domain-containing proteins (2001), FEBS Lett., 488, 116-122.
[Klein 2002] Klein, M.; Kaltwasser, H.; Jahns, T. Isolation of a novel, phosphate-activated glutaminase from Bacillus pasteurii (2002), FEMS Microbiol. Lett., 206, 63-67.
[Castell 2004] Castell, L.; Vance, C.; Abbott, R.; Marquez, J.; Eggleton, P. Granule localization of glutaminase in human neutrophils and the consequence of glutamine utilization for neutrophil activity (2004), J. Biol. Chem., 279, 13305-13310.
[Bauer 2004] Bauer, J.A.; Bennett, E.M.; Begley, T.P.; Ealick, S.E. Three-dimensional structure of YaaE from Bacillus subtilis, a glutaminase implicated in pyridoxal-5'-phosphate biosynthesis (2004), J. Biol. Chem., 279, 2704-2711.
[Kenny 2003] Kenny, J.; Bao, Y.; Hamm, B.; Taylor, L.; Toth, A.; Wagers, B.; Curthoys, N.P. Bacterial expression, purification, and characterization of rat kidney-type mitochondrial glutaminase (2003), Protein Expr. Purif., 31, 140-148.
[Soda 1972] Soda, K.; Oshima, M.; Yamamoto, T. Purification and properties of isozymes of glutaminase from Pseudomonas aeruginosa (1972), Biochem. Biophys. Res. Commun., 46, 1278-1284.
[Lebedeva 1995] Lebedeva, Z.I.; Berezov, T.T. Molecular and catalytic properties of bacterial glutamin-(asparagin-)ase (1995), Vestn. Akad. Med. Nauk SSSR, 2, 57-61.
[Yoshimune 2006] Yoshimune, K.; Shirakihara, Y.; Shiratori, A.; Wakayama, M.; Chantawannakul, P.; Moriguchi, M. Crystal structure of a major fragment of the salt-tolerant glutaminase from Micrococcus luteus K-3 (2006), Biochem. Biophys. Res. Commun., 346, 1118-1124.
[Baglietto-Vargas 2004] Baglietto-Vargas, D.; Lopez-Tellez, J.F.; Moreno-Gonzalez, I.; Gutierrez, A.; Aledo, J.C. Segregation of two glutaminase isoforms in islets of Langerhans (2004), Biochem. J., 381, 483-487.
[Perez-Gomez 2005] Perez-Gomez, C.; Campos-Sandoval, J.A.; Alonso, F.J.; Segura, J.A.; Manzanares, E.; Ruiz-Sanchez, P.; Gonzalez, M.E.; Marquez, J.; Mates, J.M. Co-expression of glutaminase K and L isoenzymes in human tumour cells (2005), Biochem. J., 386, 535-542.
[Watford 2005] Watford, M.; Wu, G. Glutamine metabolism in uricotelic species: variation in skeletal muscle glutamine synthetase, glutaminase, glutamine levels and rates of protein synthesis (2005), Comp. Biochem. Physiol. B, 140B, 607-614.
[Yoshimune 2004] Yoshimune, K.; Yamashita, R.; Masuo, N.; Wakayama, M.; Moriguchi, M. Digestion by serine proteases enhances salt tolerance of glutaminase in the marine bacterium Micrococcus luteus K-3 (2004), Extremophiles, 8, 441-446.
[Sivakumar 2006] Sivakumar, K.; Sahu, M.K.; Manivel, P.R.; Kannan, L. Optimum conditions for L-glutaminase production by actinomycete strain isolated from estuarine fish, Chanos chanos (Forskal, 1775) (2006), Indian J. Exp. Biol., 44, 256-258.
[Masuo 2005] Masuo, N.; Yoshimune, K.; Ito, K.; Matsushima, K.; Koyama, Y.; Moriguchi, M. Micrococcus luteus K-3-type glutaminase from Aspergillus oryzae RIB40 is salt-tolerant (2005), J. Biosci. Bioeng., 100, 576-578.
[Buschdorf 2006] Buschdorf, J.P.; Li Chew, L.; Zhang, B.; Cao, Q.; Liang, F.Y.; Liou, Y.C.; Zhou, Y.T.; Low, B.C. Brain-specific BNIP-2-homology protein Caytaxin relocalises glutaminase to neurite terminals and reduces glutamate levels (2006), J. Cell Sci., 119, 3337-3350.
[Romero-Gomez 2004] Romero-Gomez, M.; Ramos-Guerrero, R.; Grande, L.; de Teran, L.C.; Corpas, R.; Camacho, I.; Bautista, J.D. Intestinal glutaminase activity is increased in liver cirrhosis and correlates with minimal hepatic encephalopathy (2004), J. Hepatol., 41, 49-54.
[Wakayama 2005] Wakayama, M.; Yamagata, T.; Kamemura, A.; Bootim, N.; Yano, S.; Tachiki, T.; Yoshimune, K.; Moriguchi, M. Characterization of salt-tolerant glutaminase from Stenotrophomonas maltophilia NYW-81 and its application in Japanese soy sauce fermentation (2005), J. Ind. Microbiol. Biotechnol., 32, 383-390.
[Masson 2006] Masson, J.; Darmon, M.; Conjard, A.; Chuhma, N.; Ropert, N.; Thoby-Brisson, M.; Foutz, A.S.; Parrot, S.; Miller, G.M.; Jorisch, R.; Polan, J.; Hamon, M.; Hen, R.; Rayport, S. Mice lacking brain/kidney phosphate-activated glutaminase have impaired glutamatergic synaptic transmission, altered breathing, disorganized goal-directed behavior and die shortly after birth (2006), J. Neurosci., 26, 4660-4671.
[Romero-Gomez 2005] Romero-Gomez, M. Role of phosphate-activated glutaminase in the pathogenesis of hepatic encephalopathy (2005), Metab. Brain Dis., 20, 319-325.
[Marquez 2006] Marquez, J.; de la Oliva, A.R.; Mates, J.M.; Segura, J.A.; Alonso, F.J. Glutaminase: a multifaceted protein not only involved in generating glutamate (2006), Neurochem. Int., 48, 465-471.
[Masuo 2004] Masuo, N.; Ito, K.; Yoshimune, K.; Hoshino, M.; Matsushima, K.; Koyama, Y.; Moriguchi, M. Molecular cloning, overexpression, and purification of Micrococcus luteus K-3-type glutaminase from Aspergillus oryzae RIB40 (2004), Protein Expr. Purif., 38, 272-278.
[Fisher 2007] Fisher, R.S. Co-localization of glutamic acid decarboxylase and phosphate-activated glutaminase in neurons of lateral reticular nucleus in feline thalamus (2007), Neurochem. Res., 32, 177-186.
[Robinson 2007] Robinson, M.M.; McBryant, S.J.; Tsukamoto, T.; Rojas, C.; Ferraris, D.V.; Hamilton, S.K.; Hansen, J.C.; Curthoys, N.P. Novel mechanism of inhibition of rat kidney-type glutaminase by bis-2-(5-phenylacetamido-1,2,4-thiadiazol-2-yl)ethyl sulfide (BPTES) (2007), Biochem. J., 406, 407-414.
[Montero 2007] Montero, F.; Baglietto-Vargas, D.; Moreno-Gonzalez, I.; Lopez-Tellez, J.F.; Cuesta-Munoz, A.L.; Gutierrez, A.; Aledo, J.C. Glutaminase activity is confined to the mantle of the islets of Langerhans (2007), Biochimie, 89, 1366-1371.
[Iyer 2008] Iyer, P.; Singhal, R.S. Production of glutaminase (E.C.3.2.1.5) from Zygosaccharomyces rouxii: statistical optimization using response surface methodology (2008), Biores. Technol., 99, 4300-4307.
[Roy 2008] Roy, S.; Ghosh, S.; Mallick, P.; Maity, P. Acivicin with glutaminase regulates proliferation and invasion of human MCF-7 and OAW-42 cells-an in vitro study (2008), Indian J. Exp. Biol., 46, 22-26.
[Campos-Sandoval 2007] Campos-Sandoval, J.A.; Lopez de la Oliva, A.R.; Lobo, C.; Segura, J.A.; Mates, J.M.; Alonso, F.J.; Marquez, J. Expression of functional human glutaminase in baculovirus system: affinity purification, kinetic and molecular characterization (2007), Int. J. Biochem. Cell Biol., 39, 765-773.
[Yano 2006] Yano, S.; Kamemura, A.; Yoshimune, K.; Moriguchi, M.; Yamamoto, S.; Tachiki, T.; Wakayama, M. Analysis of essential amino acid residues for catalytic activity of glutaminase from Micrococcus luteus K-3 (2006), J. Biosci. Bioeng., 102, 362-364.
[Erdmann 2007] Erdmann, N.; Zhao, J.; Lopez, A.L.; Herek, S.; Curthoys, N.; Hexum, T.D.; Tsukamoto, T.; Ferraris, D.; Zheng, J. Glutamate production by HIV-1 infected human macrophage is blocked by the inhibition of glutaminase (2007), J. Neurochem., 102, 539-549.
[Holten 2008] Holten, A.T.; Gundersen, V. Glutamine as a precursor for transmitter glutamate, aspartate and GABA in the cerebellum: a role for phosphate-activated glutaminase (2008), J. Neurochem., 104, 1032-1042.
[Tian 2008] Tian, C.; Erdmann, N.; Zhao, J.; Cao, Z.; Peng, H.; Zheng, J. HIV-infected macrophages mediate neuronal apoptosis through mitochondrial glutaminase (2008), J. Neurochem., 105, 994-1005.
[Bak 2008] Bak, L.K.; Zieminska, E.; Waagepetersen, H.S.; Schousboe, A.; Albrecht, J. Metabolism of [U-13C]glutamine and [U-13C]glutamate in isolated rat brain mitochondria suggests functional phosphate-activated glutaminase activity in matrix (2008), Neurochem. Res., 33, 273-278.
[Tambasco-Studart 2007] Tambasco-Studart, M.; Tews, I.; Amrhein, N.; Fitzpatrick, T.B. Functional analysis of PDX2 from Arabidopsis, a glutaminase involved in vitamin B6 biosynthesis (2007), Plant Physiol., 144, 915-925.
[Romero-Gomez 2006] Romero-Gomez, M.; Jover, M.; Diaz-Gomez, D.; de Teran, L.C.; Rodrigo, R.; Camacho, I.; Echevarria, M.; Felipo, V.; Bautista, J.D. Phosphate-activated glutaminase activity is enhanced in brain, intestine and kidneys of rats following portacaval anastomosis (2006), World J. Gastroenterol., 12, 2406-2411.
[Kaufmann 2008] Kaufmann, Y.; Todorova, V.K.; Luo, S.; Klimberg, V.S. Glutamine affects glutathione recycling enzymes in a DMBA-induced breast cancer model (2008), Nutr. Cancer, 60, 518-525.
[Brown 2008] Brown, G.; Singer, A.; Proudfoot, M.; Skarina, T.; Kim, Y.; Chang, C.; Dementieva, I.; Kuznetsova, E.; Gonzalez, C.F.; Joachimiak, A.; Savchenko, A.; Yakunin, A.F. Functional and structural characterization of four glutaminases from Escherichia coli and Bacillus subtilis (2008), Biochemistry, 47, 5724-5735.
[Zhou 2008a] Zhou, J.X.; Zhou, J.; Yang, H.M.; Chen, M.; Huang, F. Characterization of two glutaminases from the filamentous cyanobacterium Anabaena sp. PCC 7120 (2008), FEMS Microbiol. Lett., 289, 241-249.
[Erdmann 2009] Erdmann, N.; Tian, C.; Huang, Y.; Zhao, J.; Herek, S.; Curthoys, N.; Zheng, J. In vitro glutaminase regulation and mechanisms of glutamate generation in HIV-1-infected macrophage (2009), J. Neurochem., 109, 551-561.
[Pais 2008] Pais, T.F.; Figueiredo, C.; Peixoto, R.; Braz, M.H.; Chatterjee, S. Necrotic neurons enhance microglial neurotoxicity through induction of glutaminase by a MyD88-dependent pathway (2008), J. Neuroinflammation, 5, 43.
[Gao 2009] Gao, P.; Tchernyshyov, I.; Chang, T.C.; Lee, Y.S.; Kita, K.; Ochi, T.; Zeller, K.I.; De Marzo, A.M.; Van Eyk, J.E.; Mendell, J.T.; Dang, C.V. c-Myc suppression of miR-23a/b enhances mitochondrial glutaminase expression and glutamine metabolism (2009), Nature, 458, 762-765.
[Zhou 2008b] Zhou, J.; Zhou, J.; Yang, H.; Yan, C.; Huang, F. Characterization of a sodium-regulated glutaminase from cyanobacterium Synechocystis sp. PCC 6803 (2008), Sci. China C Life Sci., 51, 1066-1075.
[Jeon 2009] Jeon, J.; Lee, H.; So, J. Glutaminase activity of Lactobacillus reuteri KCTC3594 and expression of the activity in other Lactobacillus spp. by introduction of the glutaminase gene (2009), Afr. J. Microbiol. Res., 3, 605-609.
[Thongsanit 2009] Thongsanit, J.; Tanikawa, M.; Yano, S.; Tachiki, T.; Wakayama, M. Identification of glutaminase-producing lactic acid bacteria isolated from Nham, a traditional Thai fermented food and characterisation of glutaminase activity of isolated Weissella cibaria (2009), Ann. Microbiol., 59, 715-720.
[Jeon 2010] Jeon, J.M.; Lee, H.I.; Han, S.H.; Chang, C.S.; So, J.S. Partial purification and characterization of glutaminase from Lactobacillus reuteri KCTC3594 (2010), Appl. Biochem. Biotechnol., 162, 146-154.
[Jaisson 2009] Jaisson, S.; Veiga-da-Cunha, M.; Van Schaftingen, E. Molecular identification of omega-amidase, the enzyme that is functionally coupled with glutamine transaminases, as the putative tumor suppressor Nit2 (2009), Biochimie, 91, 1066-1071.
[Yoshimune 2010] Yoshimune, K.; Shirakihara, Y.; Wakayama, M.; Yumoto, I. Crystal structure of salt-tolerant glutaminase from Micrococcus luteus K-3 in the presence and absence of its product L-glutamate and its activator Tris (2010), FEBS J., 277, 738-748.
[Roberg 2010] Roberg, B.A.; Torgner, I.A.; Kvamme, E. Kinetics of a novel isoform of phosphate activated glutaminase (PAG) in SH-SY5Y neuroblastoma cells (2010), Neurochem. Res., 35, 875-880.
[Ali 2009] Ali, T.; Ali, N.; Mohamed, L. Glutamine amidohydrolase from Penicillium politans NRC 510 (2009), Pol. J. Food Nutr. Sci., 59, 211-217.
[Hu 2010] Hu, W.; Zhang, C.; Wu, R.; Sun, Y.; Levine, A.; Feng, Z. Glutaminase 2, a novel p53 target gene regulating energy metabolism and antioxidant function (2010), Proc. Natl. Acad. Sci. USA, 107, 7455-7460.
[Suzuki 2010] Suzuki, S.; Tanaka, T.; Poyurovsky, M.V.; Nagano, H.; Mayama, T.; Ohkubo, S.; Lokshin, M.; Hosokawa, H.; Nakayama, T.; Suzuki, Y.; Sugano, S.; Sato, E.; Nagao, T.; Yokote, K.; Tatsuno, I.; Prives, C. Phosphate-activated glutaminase (GLS2), a p53-inducible regulator of glutamine metabolism and reactive oxygen species (2010), Proc. Natl. Acad. Sci. USA, 107, 7461-7466.
[Kita 2009] Kita, K.; Sato, M.; Suzuki, T.; Ochi, T. Structure-effect relationship in the down-regulation of glutaminase in cultured human cells by phenylarsenic compounds (2009), Toxicology, 258, 157-163.
[Prokop 2009] Prokop, M.; Czarnecka, J.; Milewska, M. Ngamma-alkyl derivatives of L-glutamine as inhibitors of glutamine-utilizing enzymes (2009), Z. Naturforsch. C, 64, 631-636.
[Kumar 2012] Kumar, L.; Singh, B.; Adhikari, D.K.; Mukherjee, J.; Ghosh, D. A temperature and salt-tolerant L-glutaminase from Gangotri region of uttarakhand himalaya: enzyme purification and characterization (2012), Appl. Biochem. Biotechnol., 166, 1723-1735.
[DeLaBarre 2011] DeLaBarre, B.; Gross, S.; Fang, C.; Gao, Y.; Jha, A.; Jiang, F.; Song J, J.; Wei, W.; Hurov, J.B. Full-length human glutaminase in complex with an allosteric inhibitor (2011), Biochemistry, 50, 10764-10770.
[List 2012] List, F.; Bocola, M.; Haeger, M.C.; Sterner, R. Constitutively active glutaminase variants provide insights into the activation mechanism of anthranilate synthase (2012), Biochemistry, 51, 2812-2818.
[Ito 2011] Ito, K.; Umitsuki, G.; Oguma, T.; Koyama, Y. Salt-tolerant and thermostable glutaminases of Cryptococcus species form a new glutaminase family (2011), Biosci. Biotechnol. Biochem., 75, 1317-1324.
[Hashizume 2011] Hashizume, R.; Maki, Y.; Mizutani, K.; Takahashi, N.; Matsubara, H.; Sugita, A.; Sato, K.; Yamaguchi, S.; Mikami, B. Crystal structures of protein glutaminase and its pro forms converted into enzyme-substrate complex (2011), J. Biol. Chem., 286, 38691-38702.
[Cassago 2012] Cassago, A.; Ferreira, A.P.; Ferreira, I.M.; Fornezari, C.; Gomes, E.R.; Greene, K.S.; Pereira, H.M.; Garratt, R.C.; Dias, S.M.; Ambrosio, A.L. Mitochondrial localization and structure-based phosphate activation mechanism of glutaminase C with implications for cancer metabolism (2012), Proc. Natl. Acad. Sci. USA, 109, 1092-1097.
[Thangavelu 2012] Thangavelu, K.; Pan, C.Q.; Karlberg, T.; Balaji, G.; Uttamchandani, M.; Suresh, V.; Schueler, H.; Low, B.C.; Sivaraman, J. Structural basis for the allosteric inhibitory mechanism of human kidney-type glutaminase (KGA) and its regulation by Raf-Mek-Erk signaling in cancer cell metabolism (2012), Proc. Natl. Acad. Sci. USA, 109, 7705-7710.
[Sinsuwan 2012] Sinsuwan, S.; Yongsawatdigul, J.; Chumseng, S.; Yamabhai, M. Efficient expression and purification of recombinant glutaminase from Bacillus licheniformis (GlsA) in Escherichia coli (2012), Protein Expr. Purif., 83, 52-58.
[Singh 2013] Singh, P.; Banik, R.M. Biochemical characterization and antitumor study of L-glutaminase from Bacillus cereus MTCC 1305 (2013), Appl. Biochem. Biotechnol., 171, 522-531.
[Ito 2013] Ito, K.; Hanya, Y.; Koyama, Y. Purification and characterization of a glutaminase enzyme accounting for the majority of glutaminase activity in Aspergillus sojae under solid-state culture (2013), Appl. Microbiol. Biotechnol., 97, 8581-8590.
[Karahan 2014] Karahan, M.; Karakus, E.; Buelbuel, D.; Ataci, N. Immobilization of glutaminase enzyme from Hypocria jecorina on polyacrylic acid: preparation and biochemical characterization (2014), Artif. Cells Nanomed. Biotechnol., 42, 262-267.
[Pu 2013] Pu, H.; Wang, Q.; Zhu, F.; Cao, X.; Xin, Y.; Luo, L.; Yin, Z. Cloning, expression of glutaminase from Pseudomonas nitroreducens and application to theanine synthesis (2013), Biocatal. Biotransform., 31, 1-7.
[Thomas 2013] Thomas, A.G.; Rojas, C.; Tanega, C.; Shen, M.; Simeonov, A.; Boxer, M.B.; Auld, D.S.; Ferraris, D.V.; Tsukamoto, T.; Slusher, B.S. Kinetic characterization of ebselen, chelerythrine and apomorphine as glutaminase inhibitors (2013), Biochem. Biophys. Res. Commun., 438, 243-248.
[Pandian 2015] Pandian, S.; Deepak, V.; Sivasubramaniam, S.; Nellaiah, H.; Sundar, K. Optimization and purification of anticancer enzyme L-glutaminase from Alcaligenes faecalis KLU102 (2015), Biologia, 69, 1644-1651.
[Ye 2013] Ye, M.; Liu, X.; Zhao, L. Production of a novel salt-tolerant L-glutaminase from Bacillus amyloliquefaciens using agro-industrial residues and its application in chinese soy sauce fermentation (2013), Biotechnology, 12, 25-35.
[Shukla 2012] Shukla, K.; Ferraris, D.V.; Thomas, A.G.; Stathis, M.; Duvall, B.; Delahanty, G.; Alt, J.; Rais, R.; Rojas, C.; Gao, P.; Xiang, Y.; Dang, C.V.; Slusher, B.S.; Tsukamoto, T. Design, synthesis, and pharmacological evaluation of bis-2-(5-phenylacetamido-1,2,4-thiadiazol-2-yl)ethyl sulfide (BPTES) analogs as glutaminase inhibitors (2012), J. Med. Chem., 55, 10551-10563.
[Katt 2012] Katt, W.P.; Ramachandran, S.; Erickson, J.W.; Cerione, R.A. Dibenzophenanthridines as inhibitors of glutaminase C and cancer cell proliferation (2012), Mol. Cancer Ther., 11, 1269-1278.
[Lee 2014] Lee, Y.Z.; Yang, C.W.; Chang, H.Y.; Hsu, H.Y.; Chen, I.S.; Chang, H.S.; Lee, C.H.; Lee, J.C.; Kumar, C.R.; Qiu, Y.Q.; Chao, Y.S.; Lee, S.J. Discovery of selective inhibitors of glutaminase-2, which inhibit mTORC1, activate autophagy and inhibit proliferation in cancer cells (2014), Oncotarget, 5, 6087-6101.
[Ampuero 2012] Ampuero, J.; Ranchal, I.; Nunez, D.; Diaz-Herrero, M.d.e.l..M.; Maraver, M.; del Campo, J.A.; Rojas, A.; Camacho, I.; Figueruela, B.; Bautista, J.D.; Romero-Gomez, M. Metformin inhibits glutaminase activity and protects against hepatic encephalopathy (2012), PLoS ONE, 7, e49279.
[Thangavelu 2014] Thangavelu, K.; Chong, Q.Y.; Low, B.C.; Sivaraman, J. Structural basis for the active site inhibition mechanism of human kidney-type glutaminase (KGA) (2014), Sci. Rep., 4, 3827.
[Dutta 2015] Dutta, S.; Ghosh, S.; Pramanik, S. L-asparaginase and L-glutaminase from Aspergillus fumigatus WL002 Production and some physicochemical properties (2015), Appl. Biochem. Microbiol., 51, 425-431 .
[Bazaraa 2016] Bazaraa, W.; Alian, A.; El-Shimi, N.; Mohamed, R. Purification and characterization of extracellular glutaminase from Aspergillus oryzae NRRL 32567 (2016), Biocatal. Agricult. Biotechnol., 6, 76-81 .
[Desai 2016] Desai, S.; Chopra, S.; Hungund, B. Production, purification and characterization of L-glutaminase from Streptomyces sp. isolated from soil (2016), J. Appl. Pharm. Sci., 6, 100-105 .
[Abu-Tahon 2019] Abu-Tahon, M.A.; Isaac, G.S. Purification, characterization and anticancer efficiency of L-glutaminase from Aspergillus flavus (2019), J. Gen. Appl. Microbiol., 65, 284-292 .
[Xie 2016] Xie, C.; Jin, J.; Bao, X.; Zhan, W.H.; Han, T.Y.; Gan, M.; Zhang, C.; Wang, J. Inhibition of mitochondrial glutaminase activity reverses acquired erlotinib resistance in non-small cell lung cancer (2016), Oncotarget, 7, 610-621 .
[Maggi 2015] Maggi, M.; Chiarelli, L.R.; Valentini, G.; Scotti, C. Engineering of Helicobacter pylori L-asparaginase characterization of two functionally distinct groups of mutants (2015), PLoS ONE, 10, e0117025 .
[More 2018] More, S.; Swamy, R.; Mohan, N.; Navyashree, M.; Janardhan, B.; Niyonzima, F. Purification and characterization of anti-cancer L-glutaminase of Bacillus cereus strain LC13 (2018), Proc. Natl. Acad. Sci. India: Sect. B Biol. Sci., 88, 695-705 .
[Shah 2019] Shah, L.; Nadeem, M.; Khan, J.; Zeyadi, M.; Zamzami, M.; Mohammed, K. Recombinant L-glutaminase obtained from Geobacillus thermodenitrificans DSM-465 characterization and in silico elucidation of conserved structural domains (2019), RSC Adv., 9, 4258-4267 .
[Qiao 2019] Qiao, J.; Zhao, L.; Liu, L.; Qi, L. An L-glutaminase enzyme reactor based on porous bamboo sticks and its application in enzyme inhibitors screening (2019), Talanta, 205, 120126 .